Adenylate cyclase type 3 (gene ADCY3, UniProt O60266, HMDBP00710, locus 2p23.3); also called AC-III, AC3, ATP pyrophosphate-lyase 3, Adenylate cyclase type III, Adenylate cyclase, olfactive type, Adenylyl cyclase 3

Organism: Homo sapiens
EC: 4.6.1.1
Location: Membrane; Multi-pass membrane protein
General function: Involved in phosphorus-oxygen lyase activity
Specific function: Mediates odorant detection (possibly) via modulation of intracellular cAMP concentration.
Domains: Guanylate_cyc (PF00211)

Reactions:
reaction R00089 (experimental data)
reaction R00434 (experimental data)

Pathways:
Bile secretion (map04976); Calcium signaling pathway (map04020); Chemokine signaling pathway (map04062); Cholinergic synapse (map04725); Circadian entrainment (map04713); Dilated cardiomyopathy (map05414); GABAergic synapse (map04727); Gap junction (map04540); Gastric acid secretion (map04971); Glutamatergic synapse (map04724); GnRH signaling pathway (map04912); Human T-cell leukemia virus 1 infection (map05166); Insulin secretion (map04911); Melanogenesis (map04916); Morphine addiction (map05032); Olfactory transduction (map04740); Oocyte meiosis (map04114); Pancreatic secretion (map04972); Progesterone-mediated oocyte maturation (map04914); Purine metabolism (map00230); Retrograde endocannabinoid signaling (map04723); Salivary secretion (map04970); Vascular smooth muscle contraction (map04270); Vasopressin-regulated water reabsorption (map04962); Vibrio cholerae infection (map05110)

Associated metabolites:
Calcium; Cyclic AMP; Magnesium; Pyruvic acid; Pyrophosphate; Adenosine triphosphate; NAD; Guanosine triphosphate; Cyclic GMP; NADH; Phosphate

Gene Ontology:
Biological process: water transport; synaptic transmission; intracellular signal transduction; fibroblast growth factor receptor signaling pathway; epidermal growth factor receptor signaling pathway; nerve growth factor receptor signaling pathway; energy reserve metabolic process; transmembrane transport; cellular response to glucagon stimulus; activation of phospholipase C activity; activation of protein kinase A activity; adenylate cyclase-activating G-protein coupled receptor signaling pathway; adenylate cyclase-inhibiting G-protein coupled receptor signaling pathway; female meiosis; sensory perception of smell
Cellular component: cytoplasm; membrane raft; integral to plasma membrane; nucleus
Function: phosphorus-oxygen lyase activity; lyase activity; catalytic activity
Molecular function: ATP binding; adenylate cyclase activity; calcium- and calmodulin-responsive adenylate cyclase activity; metal ion binding
Process: metabolic process; nitrogen compound metabolic process; cellular nitrogen compound metabolic process; nucleobase, nucleoside, nucleotide and nucleic acid metabolic process; nucleobase, nucleoside and nucleotide metabolic process; nucleoside phosphate metabolic process; nucleotide metabolic process; intracellular signaling pathway; signaling; signaling pathway; nucleoside monophosphate metabolic process; nucleoside monophosphate biosynthetic process; cyclic nucleotide biosynthetic process

References:
PMID 15815621, PMID 15489334, PMID 9628581, PMID 8476432, PMID 9920776